Pathway figure: Pterostilbene (PTS) prevented ROS formation and reversed palmitic acid (PA) mediated increase in hepatic glucose production by reducing expression of genes coding for gluconeogenic enzymes and their transcription factors
Paper: Pterostilbene reverses palmitic acid mediated insulin resistance in HepG2 cells by reducing oxidative stress and triglyceride accumulation. Sajad A Malik, et al. Free Radic Res. 2019 Jul 10;53(7):815-827. PMC6675602, F7
Automatic matches of the figure's words to Homo sapiens gene names (unchecked): PPARA, PC, CAT

Caption: Pterostilbene (PTS) prevented ROS formation and reversed palmitic acid (PA) mediated increase in hepatic glucose production by reducing expression of genes coding for gluconeogenic enzymes and their transcription factors. PA mediated activation of c-jun N-terminal kinase (JNK) was also reversed by PTS, which in turn altered insulin signaling pathway by phosphorylating Akt and GSK3β. Triglyceride levels and expression of SREBP1c, CPT1 and PPARα were also found to be reduced in presence of PTS.
